Organism: Homo sapiens
Source: DIANA-TarBase

Experimentally supported targets (62):
ALDOB, ANKHD1-EIF4EBP3, AP2A1, ATRIP, CDH1, CLCN7, CLMN, COTL1, CPEB3, DCTD, DHX15, DOCK6, DYNLT3, FAM3B, FAT1, FGD4, GABARAPL1, GATAD1, GLG1, GNAI2, HERC1, HP1BP3, IDS, IRF1, LMTK1,
LRATD2, LRRC58, MLXIPL, MT1X, MYO5A, N4BP3, NBPF1, OAS3, PDZD8, PEAR1, PIGO, PKD1, PLD3, PRUNE2, PSD, PTK2, RBCK1, RPL4, RPLP2, SAMD5, SEMA4C, SERPINA3, SHROOM1, SMPD1, SNAPC4,
SPAG1, SPTBN1, SREBF2, STAT2, STXBP1, SUMF2, TFAM, TLCD5, TRAK1, TTC3, UBE2K, YWHAQ

microRNA: hsa-miR-4690-5p
